DEGs in RPE cells of the sugar metabolizing pathway
Genes Involved in Energy Metabolism Are Differentially Expressed During the Day–Night Cycle in Murine Retinal Pigment Epithelium. Elja M. M. Louer, et al. Invest Ophthalmol Vis Sci. 2020 May;61(5):49. PMC7405837, Figure 6

DEGs in RPE cells of the sugar metabolizing pathway. Shown are detailed WikiPathways for glycolysis (A) and glycogen metabolism (B). Genes differentially expressed over time are indicated by various colors, with an intensity scale of the standardized expression values ranging from low expression (dark blue) to high expression (dark red). ZT points are ranked from left to right for each DEG, the most left color corresponding to ZT0 and the most right color corresponding to ZT19.

Possible Homo sapiens genes, matched automatically to the figure's text: AGL, GYS1, PHKA1, PHKG1, PYGM, UGP2, PGM2
